A compound

[Properties]
  Formula: H2PO4R

[Reactions]
  this compound + H2O <=> Alcohol + Orthophosphate (R00626, EC 3.1.3.1, 3.1.3.2)

[Pathways]
  ABC transporters (map02010)

Name of this compound: Orthophosphoric monoester
KEGG compound C01153
Also called: Phosphate monoester

[Comment]
  Generic compound in reaction hierarchy

[Cross-references]
  PubChem: 4382
  ChEBI: 7794
